DNAH11 (Homo sapiens): relations recorded in Comparative Toxicogenomics Database
Pathway Commons computed the links between genes from records about chemicals. Many just mean that two genes share a chemical or a treatment in the cited papers.

DNAH11 has its expression controlled by INS [PMID 28628672]; TGFB1 [PMID 30165855].
DNAH11 is affected by 17beta-estradiol [PMID 30165855]; 2,3,7,8-tetrachlorodibenzodioxine [PMID 22574217, 26377647]; 3-isobutyl-1-methyl-7H-xanthine [PMID 28628672]; 4,4'-sulfonyldiphenol [PMID 28628672]; BKM120 [PMID 36139627]; Cuprizon [PMID 34122009]; N(alpha)-methyl-L-tryptophan [PMID 31054353]; O-methyleugenol [PMID 32234424]; acrylamide [PMID 28959563, 32763439]; arsenite(3-) [PMID 23974009]; benzo[a]pyrene [PMID 27901495]; bis(2-ethylhexyl) phthalate [PMID 31163220]; clozapine [PMID 34122009]; dexamethasone [PMID 28628672]; dioxygen [PMID 24236059, 26516004]; ethanol [PMID 23378141]; folic acid [PMID 23378141]; indometacin [PMID 28628672]; nickel sulfate [PMID 22714537]; silicon dioxide [PMID 25895662]; sotorasib [PMID 36139627]; sunitinib [PMID 31533062]; trametinib [PMID 36139627].